aerobic carbon-monoxide dehydrogenase medium subunit
KEGG ortholog K03519
Symbol: coxM, cutM
EC: 1.2.5.3

Reactions catalysed
  CO + Quinone + H2O <=> CO2 + Hydroquinone (R11168)

Functional classification
  KEGG Orthology (KO) > Not Included in Pathway or Brite > Unclassified: metabolism > Enzymes with EC numbers
  Enzymes > 1. Oxidoreductases > 1.2  Acting on the aldehyde or oxo group of donors > 1.2.5  With a quinone or similar compound as acceptor > 1.2.5.3  aerobic carbon monoxide dehydrogenase

Genes in model organisms
  Mycobacterium tuberculosis H37Rv: Rv0375c

Cross-references
  COG: COG1319

References
  Schubel U et al. Molecular characterization of the gene cluster coxMSL encoding the molybdenum-containing carbon monoxide dehydrogenase of Oligotropha carboxidovorans. J Bacteriol 177:2197-203 (1995) PMID:7721710
